tRNA-Containing-5AminoMe-2-ThioUrdines (cpd36081) in ModelSEED biochemistry

formula C10H14N3O11P2R2S, charge -1; SMILES *OP(=O)([O-])OC[C@H]1O[C@@H](n2cc(C[NH3+])c(=O)[nH]c2=S)[C@H](O)[C@@H]1OP(=O)([O-])O*

Synonyms: a 5-(aminomethyl)-2-thiouridine34 in tRNA; a tRNA containing 5-(aminomethyl)-2-thiouridine34

MetaCyc tRNA-Containing-5AminoMe-2-ThioUrdines

Formed in:
- H2O + FAD + tRNA-containing-5-CarbMeAminome-2-ThioU <=> Glyoxalate + FADH2 + tRNA-Containing-5AminoMe-2-ThioUrdines (rxn45972)
- H2O + NH3 + GTP + METHYLENE-THF-GLU-N + tRNA-2-thiouridine34 <=> Phosphate + GDP + 3 H+ + tRNA-Containing-5AminoMe-2-ThioUrdines + DIHYDROFOLATE-GLU-N (rxn48194)
Consumed in:
- S-Adenosyl-L-methionine + tRNA-Containing-5AminoMe-2-ThioUrdines <=> S-Adenosyl-homocysteine + H+ + tRNA-Containing-5MeAminoMe-2-ThioU (rxn43480, EC 2.1.1.61)